N-(C-5-[deoxy-beta-D-glucosyl]-2,3-dihydroxybenzoyl)-L-serine (cpd38461) in ModelSEED biochemistry

formula C16H20NO11, charge -1; SMILES O=C(N[C@@H](CO)C(=O)[O-])c1cc([C@@H]2O[C@H](CO)[C@@H](O)[C@H](O)[C@H]2O)cc(O)c1O; InChIKey DZGUVNHTZMXFAA-SKLLSKDGSA-M

Synonyms: N-(C-5-deoxy-beta-D-glucosyl-2,3-dihydroxybenzoyl)-L-serine; parcifarinate; parcifarinic acid; salmochelin SX

MetaCyc CPD-21579; ChEBI 143778

Formed in:
- H2O + 2 H+ + Fe(III)-{N-(2,3-dihydroxybenzoyl)-L-seryl-[N-(C-5-[deoxy-beta-D-glucosyl]-2,3-dihydroxybenzoyl)-L-serine]2} <=> Fe(III)-{N-(2,3-dihydroxybenzoyl)-L-seryl-N-(C-5-[deoxy-beta-D-glucosyl]-2,3-dihydroxybenzoyl)-L-serine} + N-(C-5-[deoxy-beta-D-glucosyl]-2,3-dihydroxybenzoyl)-L-serine (rxn54865)
- H2O + Fe(III)-[N-(C-5-[deoxy-beta-D-glucosyl]-2,3-dihydroxybenzoyl)-L-serine]2 <=> Fe(III)-[N-(C-5-[deoxy-beta-D-glucosyl]-2,3-dihydroxybenzoyl)-L-serine] + N-(C-5-[deoxy-beta-D-glucosyl]-2,3-dihydroxybenzoyl)-L-serine (rxn54867)
- H2O + iron(III)-[diglucosyl-(2,3-dihydroxybenzoylserine)2] complex <=> Fe(III)-[N-(C-5-[deoxy-beta-D-glucosyl]-2,3-dihydroxybenzoyl)-L-serine] + N-(C-5-[deoxy-beta-D-glucosyl]-2,3-dihydroxybenzoyl)-L-serine (rxn57197)